ModelSEED biochemistry: compounds

2''-Adenylylgentamicin A (cpd19406): formula C28H50N9O16P, charge 2, mass 797.0; SMILES C[NH2+][C@@H]1[C@@H](OP(=O)([O-])OC[C@H]2O[C@@H](n3cnc4c(N)ncnc43)[C@H](O)[C@@H]2O)[C@@H](O[C@@H]2[C@@H](O)[C@H](O[C@H]3O[C@H](CO)[C@@H](O)[C@H](O)[C@H]3N)[C@@H]([NH3+])C[C@H]2[NH3+])OC[C@H]1O; InChIKey VNYFJZQRMVOPNW-SWPLHRKISA-P; KEGG C18136; reaction: ATP + H+ + Gentamicin A => PPi + 2''-Adenylylgentamicin A (rxn15917)
2,2',4,4',5,5'-Hexabromodiphenyl ether (cpd19407): formula C12H4Br6O, charge 0, mass 644.0; SMILES Brc1cc(Br)c(Oc2cc(Br)c(Br)cc2Br)cc1Br; InChIKey RZXIRSKYBISPGF-UHFFFAOYSA-N; synonyms BDE 153; KEGG C18137
2,2',4,4',5,6'-Hexabromodiphenyl ether (cpd19408): formula C12H4Br6O, charge 0, mass 644.0; SMILES Brc1cc(Br)c(Oc2cc(Br)c(Br)cc2Br)c(Br)c1; InChIKey VHNPZYZQKWIWOD-UHFFFAOYSA-N; synonyms BDE 154; PBDE 154; KEGG C18138
2,2',3,3',4',5,6'-Heptabromodiphenyl ether (cpd19409): formula C12H3Br7O, charge 0, mass 723.0; SMILES Brc1cc(Br)c(Br)c(Oc2c(Br)cc(Br)c(Br)c2Br)c1; InChIKey YATZWTXATDYQCK-UHFFFAOYSA-N; synonyms 1,2,3,5-Tetrabromo-4-(2,3,5-tribromophenoxy)-benzene; BDE 175; KEGG C18139
2,2',3,4,4',5',6-Heptabromodiphenyl ether (cpd19410): formula C12H3Br7O, charge 0, mass 723.0; SMILES Brc1cc(Br)c(Oc2c(Br)cc(Br)c(Br)c2Br)cc1Br; InChIKey ILPSCQCLBHQUEM-UHFFFAOYSA-N; synonyms 1,2,3,5-Tetrabromo-4-(2,4,5-tribromophenoxy)-benzene; BDE 183; KEGG C18140
Pentachlorobenzene (cpd19411): formula C6HCl5, charge 0, mass 248.0; SMILES Clc1cc(Cl)c(Cl)c(Cl)c1Cl; InChIKey CEOCDNVZRAIOQZ-UHFFFAOYSA-N; synonyms 1,2,3,4,5-Pentachlorobenzene; PCB; KEGG C18141
Perfluorooctanesulfonic acid (cpd19412): formula C8F17O3S, charge -1, mass 500.0; SMILES O=S(=O)([O-])C(F)(F)C(F)(F)C(F)(F)C(F)(F)C(F)(F)C(F)(F)C(F)(F)C(F)(F)F; InChIKey YFSUTJLHUFNCNZ-UHFFFAOYSA-M; synonyms PFOS; Perfluorooctylsulfonic acid; KEGG C18142
Perfluorooctylsulfonyl fluoride (cpd19413): formula C8F18O2S, charge 0, mass 502.0; SMILES O=S(=O)(F)C(F)(F)C(F)(F)C(F)(F)C(F)(F)C(F)(F)C(F)(F)C(F)(F)C(F)(F)F; InChIKey BHFJBHMTEDLICO-UHFFFAOYSA-N; KEGG C18143
Metiram (cpd19414): KEGG C18144
trans-Nonachlor (cpd19415): formula C10H5Cl9, charge 0, mass 440.0; SMILES ClC1=C(Cl)[C@]2(Cl)[C@H]3[C@H]([C@H](Cl)C(Cl)[C@@H]3Cl)[C@@]1(Cl)C2(Cl)Cl; InChIKey OCHOKXCPKDPNQU-FLVMBEMLSA-N; KEGG C18145
Oxychlordane (cpd19416): formula C10H4Cl8O, charge 0, mass 420.0; SMILES ClC1=C(Cl)[C@]2(Cl)C3C(Cl)C4(Cl)OC4C3[C@@]1(Cl)C2(Cl)Cl; InChIKey VWGNQYSIWFHEQU-IBAUKUMTSA-N; KEGG C18146
Esfenvalerate (cpd19417): formula C25H22ClNO3, charge 0, mass 419.0; SMILES CC(C)[C@H](C(=O)O[C@H](C#N)c1cccc(Oc2ccccc2)c1)c1ccc(Cl)cc1; InChIKey NYPJDWWKZLNGGM-RPWUZVMVSA-N; KEGG C18147
Octachlorostyrene (cpd19418): formula C8Cl8, charge 0, mass 376.0; SMILES ClC(Cl)=C(Cl)c1c(Cl)c(Cl)c(Cl)c(Cl)c1Cl; InChIKey RUYUCCQRWINUHE-UHFFFAOYSA-N; KEGG C18148
Tributyltin oxide (cpd19419): formula C24H54OSn2, charge 0, mass 596.0; SMILES CCC[CH2][Sn]([CH2]CCC)([CH2]CCC)[O][Sn]([CH2]CCC)([CH2]CCC)[CH2]CCC; InChIKey APQHKWPGGHMYKJ-UHFFFAOYSA-N; synonyms TBTO; KEGG C18149
n-Butylbenzene (cpd19420): formula C10H14, charge 0, mass 134.0; SMILES CCCCc1ccccc1; InChIKey OCKPCBLVNKHBMX-UHFFFAOYSA-N; KEGG C18150
Polyplatillen (cpd19429): KEGG C18159
Bacteriochlorophyll d (cpd19432): formula C45H51MgN4O4R2, charge 1; SMILES *C1=C(C)/C2=C/c3c(C(C)O)c(C)c4[n]3[Mg][n]3c(c(*)c5c3C(=CC5=O)C3=NC(=C4)[C@@H](C)[C@@H]3CCC(=O)OC/C=C(\C)CC/C=C(\C)CCC=C(C)C)C=C1[NH2+]2; KEGG C18162; reaction: H+ + Farnesyldiphosphate + Bacteriochlorophyllide d <=> PPi + Bacteriochlorophyll d (rxn15935)
Bacteriochlorophyll c (cpd19433): formula C46H53MgN4O4R2, charge 1; SMILES *C1=C(C)/C2=C/c3c(C(C)O)c(C)c4[n]3[Mg][n]3c(c(*)c5c3C(=CC5=O)C3=NC(=C4C)[C@@H](C)[C@@H]3CCC(=O)OC/C=C(\C)CC/C=C(\C)CCC=C(C)C)C=C1[NH2+]2; KEGG C18163; reaction: H+ + Farnesyldiphosphate + Bacteriochlorophyllide c <=> PPi + Bacteriochlorophyll c (rxn15934)
Deoxymiroestrol (cpd19434): formula C20H22O5, charge 0, mass 342.0; SMILES CC1(C)[C@H]2C(=COc3cc(O)ccc32)[C@@H]2C(=O)C[C@@]3(O)C[C@H]1[C@H]2[C@H]3O; InChIKey AZKZPXFWTQSDET-ILKNQKGPSA-N; KEGG C18164
Enterolactone (cpd19435): formula C18H18O4, charge 0, mass 298.0; SMILES O=C1OC[C@@H](Cc2cccc(O)c2)[C@@H]1Cc1cccc(O)c1; InChIKey HVDGDHBAMCBBLR-PBHICJAKSA-N; synonyms (3S,4S)-3,4-bis[(3-hydroxyphenyl)methyl]oxolan-2-one; 2,3-bis(3'-hydroxybenzyl)butyrolactone; 3,4-bis((3-hydroxyphenyl)methyl)dihydro-2-(3H)-furanone; 3,4-bis[(3-hydroxyphenyl)methyl]oxolan-2-one; dihydro-3,4-bis((3-hydroxyphenyl)methyl)-2(3H)-Furanone; KEGG C18165; MetaCyc CPD-24410
Enterodiol (cpd19436): formula C18H22O4, charge 0, mass 302.0; SMILES OC[C@H](Cc1cccc(O)c1)[C@H](CO)Cc1cccc(O)c1; InChIKey DWONJCNDULPHLV-HOTGVXAUSA-N; synonyms (2R,3R)-2,3-bis[(3-hydroxyphenyl)methyl]-1,4-butanediol; (2R,3R)-2,3-bis[(3-hydroxyphenyl)methyl]butane-1,4-diol; arbo 9; KEGG C18166; MetaCyc CPD-24411
1,2,3,4,6,7,8,9-Octachlorodibenzo-p-dioxin (cpd19450): formula C12Cl8O2, charge 0, mass 456.0; SMILES Clc1c(Cl)c(Cl)c2c(c1Cl)Oc1c(Cl)c(Cl)c(Cl)c(Cl)c1O2; InChIKey FOIBFBMSLDGNHL-UHFFFAOYSA-N; synonyms OCDD; Octachlorodibenzo-p-dioxin; PCDD 75; KEGG C18180
Growth hormone (cpd19451): synonyms GH; Somatotropin; KEGG C18181
Thyroid stimulating hormone (cpd19452): synonyms Pretiron; TSH; Thyreotrophic hormone; Thyrotrophin; KEGG C18182
Luteinizing hormone (cpd19453): synonyms ICSH; Interstitial cell stimulating hormone; LH; KEGG C18183
Follicle stimulating hormone (cpd19454): synonyms FSH; Follitropin; KEGG C18184
Chorionic gonadotropin (cpd19455): KEGG C18185
Gastrin-14 (cpd19456): synonyms Minigastrin; KEGG C18186
Gastrin-34 (cpd19457): synonyms Big gastrin; KEGG C18187
Leptin (cpd19458): KEGG C18188
Adiponectin (cpd19459): KEGG C18189
Resistin (cpd19460): KEGG C18190
Vitamin D4 (cpd19462): formula C28H46O, charge 0, mass 398.0; SMILES C=C1CC[C@H](O)C/C1=C/C=C1\CCC[C@]2(C)[C@@H]([C@H](C)CC[C@H](C)C(C)C)CC[C@@H]12; InChIKey DIPPFEXMRDPFBK-JPWDPSJFSA-N; synonyms (5Z,7E)-(3S)-9,10-Seco-5,7,10(19)-ergostatrien-3-ol; 22-Dihydroergocalciferol; KEGG C18192
Vitamin D5 (cpd19463): formula C29H48O, charge 0, mass 412.0; SMILES C=C1CC[C@H](O)C/C1=C/C=C1\CCC[C@]2(C)[C@@H]([C@H](C)CC[C@@H](CC)C(C)C)CC[C@@H]12; InChIKey RMDJVOZETBHEAR-LQYWTLTGSA-N; synonyms (5Z,7E)-9,10-Secostigmasta-5,7,10(19)-trien-3beta-ol; KEGG C18193
11-cis-3-Hydroxyretinal (cpd19464): formula C20H28O2, charge 0, mass 300.0; SMILES CC1=C(/C=C/C(C)=C/C=C\C(C)=C\C=O)C(C)(C)C[C@H](O)C1; InChIKey QPRQNCDEPWLQRO-NIKQCJNBSA-N; synonyms (3R)-11-cis-3-Hydroxyretinal; (3R,11cis)-3-hydroxyretinal; (R)-11-cis-3-hydroxyretinal; (R)-3-hydroxy-11-cis-retinal; KEGG C18195; ChEBI 66898; reaction: O2 + Zeaxanthin => 11-cis-3-Hydroxyretinal + all-trans-3-Hydroxyretinal (rxn40069)
Oxyntomodulin (cpd19466): KEGG C18197
Proadrenomedullin N-terminal 20 peptide (cpd19467): synonyms PAMP20; KEGG C18198
Cathelicidin (cpd19468): KEGG C18199
Erythropoietin (cpd19469): synonyms EPO; KEGG C18200
Prolactin (cpd19470): synonyms PRL; KEGG C18201
2,2',4,4',5-Pentabromodiphenyl ether (cpd19472): formula C12H5Br5O, charge 0, mass 565.0; SMILES Brc1ccc(Oc2cc(Br)c(Br)cc2Br)c(Br)c1; InChIKey WHPVYXDFIXRKLN-UHFFFAOYSA-N; synonyms BDE 99; PBDE 99; KEGG C18203
2,2',4,5'-Tetrabromodiphenyl ether (cpd19473): formula C12H6Br4O, charge 0, mass 486.0; SMILES Brc1ccc(Oc2cc(Br)ccc2Br)c(Br)c1; InChIKey QWVDUBDYUPHNHY-UHFFFAOYSA-N; synonyms BDE 49; PBDE 49; KEGG C18204
2,2',4,4'-Tetrabromodiphenyl ether (cpd19474): formula C12H6Br4O, charge 0, mass 486.0; SMILES Brc1ccc(Oc2ccc(Br)cc2Br)c(Br)c1; InChIKey XYBSIYMGXVUVGY-UHFFFAOYSA-N; synonyms 2,4-dibromo-1-(2,4-dibromophenoxy)benzene; BDE 47; BDE-47; PBDE 47; KEGG C18205; MetaCyc CPD-20555
cis-11-Methyl-2-dodecenoic acid (cpd19475): formula C13H23O2, charge -1, mass 212.0; SMILES CC(C)CCCCCCC/C=C\C(=O)[O-]; InChIKey SNTXNGAQYNSTHI-LUAWRHEFSA-M; KEGG C18206
Activin AB (cpd19476): KEGG C18208
Activin B (cpd19477): KEGG C18209
Placental lactogen (cpd19478): synonyms Chorionic somatomammotropin hormone; PL; KEGG C18210
Jamaicamide A (cpd19480): formula C27H36BrClN2O4, charge 0, mass 567.0; SMILES CO/C(=C/C(=O)N1C(=O)C=C[C@@H]1C)CCNC(=O)CC/C=C/C(C)CC/C(=C/Cl)CCCC#CBr; InChIKey NAIKIJSSBJHCBL-VIPNTUGYSA-N; KEGG C18212; MetaCyc CPD-17689
Jamaicamide B (cpd19481): formula C27H37ClN2O4, charge 0, mass 488.0; SMILES C#CCCC/C(=C\Cl)CCC(C)/C=C/CCC(=O)NCC/C(=C\C(=O)N1C(=O)C=C[C@@H]1C)OC; InChIKey KZVHAGNFWJIOMX-YIEYWENTSA-N; KEGG C18213; MetaCyc CPD-17690
Jamaicamide C (cpd19482): formula C27H39ClN2O4, charge 0, mass 490.0; SMILES C=CCCC/C(=C\Cl)CCC(C)/C=C/CCC(=O)NCC/C(=C\C(=O)N1C(=O)C=C[C@@H]1C)OC; InChIKey PRVBXXHHHXSICY-YIEYWENTSA-N; KEGG C18214; MetaCyc CPD-17691
16-Feruloyloxypalmitate (cpd19485): formula C26H39O6, charge -1, mass 448.0; SMILES COc1cc(/C=C/C(=O)OCCCCCCCCCCCCCCCC(=O)[O-])ccc1O; InChIKey DCZDUZNVOVFUCD-HTXNQAPBSA-M; synonyms 16-Feruloyloxypalmitic acid; 16-feruloyloxyhexadecanoate; 16-{[(2E)-3-(4-hydroxy-3-methoxyphenyl)prop-2-enoyl]oxy}hexadecanoate; 16-{[3-(4-hydroxy-3-methoxyphenyl)prop-2-enoyl]oxy}hexadecanoate; omega-feruloyloxypalmitate; KEGG C18217; MetaCyc CPD-11591; ChEBI 55331; reaction: Feruloyl-CoA + 16-Hydroxypalmitate <=> CoA + 16-Feruloyloxypalmitate (rxn15971)
Stemar-13-ene (cpd19491): formula C20H32, charge 0, mass 272.0; SMILES CC1=C[C@@H]2CC[C@H]3C(C)(C)CCC[C@]3(C)[C@@]23CC[C@@H]1C3; InChIKey MCRAOCBPZAIHJQ-QBYKVAOYSA-N; synonyms (4aS,6aS,9R,11aR,11bS)-4,4,8,11b-tetramethyl-1,2,3,4,4a,5,6,6a,9,10,11,11b-dodecahydro-9,11a-methanocyclohepta[a]naphthalene; KEGG C18223; MetaCyc CPD-4752; ChEBI 50069; reaction: syn-Copalyl diphosphate <=> PPi + Stemar-13-ene (rxn15980)
ent-Pimara-8(14),15-diene (cpd19495): formula C20H32, charge 0, mass 272.0; SMILES C=C[C@]1(C)C=C2CC[C@@H]3C(C)(C)CCC[C@@]3(C)[C@@H]2CC1; InChIKey XDSYKASBVOZOAG-JYBIWHBTSA-N; synonyms 5beta,9beta,10alpha,13alpha-pimara-8(14),15-diene; KEGG C18228; MetaCyc CPD-7097; ChEBI 50063; reaction: Copalyl diphosphate => PPi + ent-Pimara-8(14),15-diene (rxn15985)
Calcitroic acid (cpd19497): formula C23H33O4, charge -1, mass 374.0; SMILES C=C1/C(=C\C=C2/CCC[C@]3(C)[C@@H]([C@H](C)CC(=O)[O-])CC[C@@H]23)C[C@@H](O)C[C@@H]1O; InChIKey MBLYZRMZFUWLOZ-ZTIKAOTBSA-M; synonyms (1S,3R,5Z,7E)-1,3-dihydroxy-24-nor-9,10-secochola-5,7,10(19)-trien-23-oate; calcitroate; KEGG C18230; MetaCyc CPD-10578; ChEBI 58715; reaction: O2 + H+ + 2 Reduced adrenodoxin + (1S)-1-hydroxy-23-oxo-24,25,26,27-tetranorcalciol <=> H2O + 2 Oxidized adrenodoxin + Calcitroic acid (rxn49659)
8-epi-Cedrol (cpd19511): formula C15H26O, charge 0, mass 222.0; SMILES C[C@@H]1CCC2C(C)(C)[C@H]3C[C@]21CC[C@]3(C)O; InChIKey SVURIXNDRWRAFU-SUWDNJBVSA-N; synonyms (-)-epicedrol; KEGG C18245; MetaCyc CPD-10756; reaction: H2O + Farnesyldiphosphate <=> PPi + 8-epi-Cedrol (rxn16002)
trans-4,5-Dihydroxy-4,5-dihydropyrene (cpd19521): formula C16H12O2, charge 0, mass 236.0; SMILES O[C@H]1c2cccc3ccc4cccc(c4c23)[C@@H]1O; InChIKey NIUGQCSXPHANNG-HOTGVXAUSA-N; synonyms trans-4,5-Pyrenedihydrodiol; KEGG C18255; reaction: trans-4,5-Dihydroxy-4,5-dihydropyrene => H2O + Pyrene-4,5-oxide (rxn16030)
Pyrene-1,6-dione (cpd19523): formula C16H8O2, charge 0, mass 232.0; SMILES O=C1C=Cc2ccc3c4c(ccc1c24)C=CC3=O; InChIKey YFPSDOXLHBDCOR-UHFFFAOYSA-N; synonyms 1,6-Pyrenequinone; KEGG C18257; reaction: 2 H+ + Pyrene-1,6-dione => 1,6-Dihydroxypyrene (rxn16035)
Pyrene-1,8-dione (cpd19524): formula C16H8O2, charge 0, mass 232.0; SMILES O=C1C=Cc2ccc3c4c(ccc1c24)C(=O)C=C3; InChIKey XETOQIJGUBNXLQ-UHFFFAOYSA-N; synonyms 1,8-Pyrenequinone; KEGG C18258; reaction: 2 H+ + Pyrene-1,8-dione => 1,8-Dihydroxypyrene (rxn16038)
1,6-Dimethoxypyrene (cpd19526): formula C18H14O2, charge 0, mass 262.0; SMILES COc1ccc2ccc3c(OC)ccc4ccc1c2c43; InChIKey WFKVWBRLOQDNIT-UHFFFAOYSA-N; KEGG C18260; reaction: CH3-R + 1-Hydroxy-6-methoxypyrene <=> R + 1,6-Dimethoxypyrene (rxn16042)
2-Hydroxypyrene (cpd19534): formula C16H10O, charge 0, mass 218.0; SMILES Oc1cc2ccc3cccc4ccc(c1)c2c34; InChIKey NKFFJDXMGAZKEQ-UHFFFAOYSA-N; synonyms 2-Pyrenol; KEGG C18268